Organism: Rhizobium meliloti (strain 1021) (Ensifer meliloti) (Sinorhizobium meliloti)

Sub-pathway: UDP from UMP (UMPK route)
Step 1 of 1: Uridylate kinase, gene pyrH (R01497), UniProt Q92Q53, EC 2.7.4.22
  UMP + ATP = UDP + ADP [RHEA:24400]
  Regulation: Allosterically activated by GTP. Inhibited by UTP.
  Location: Cytoplasm
  Evidence for the pathway: by sequence model

Sub-pathway: CTP from UDP
Step 2 of 2: CTP synthase, gene pyrG (R01440), UniProt Q92QA0, EC 6.3.4.2
  UTP + L-glutamine + ATP + H2O = CTP + L-glutamate + ADP + phosphate + 2 H(+) [RHEA:26426]
  L-glutamine + H2O = L-glutamate + NH4(+) [RHEA:15889]
  UTP + NH4(+) + ATP = CTP + ADP + phosphate + 2 H(+) [RHEA:16597]
  Regulation: Allosterically activated by GTP, when glutamine is the substrate; GTP has no effect on the reaction when ammonia is the substrate. The allosteric effector GTP functions by stabilizing the protein conformation that binds the tetrahedral intermediate(s) formed during glutamine hydrolysis. Inhibited by the product CTP, via allosteric rather than competitive inhibition.
  Evidence for the pathway: by sequence model

Pathway: CTP biosynthesis via de novo pathway (pyrimidine metabolism) in Rhizobium meliloti (strain 1021) (Ensifer meliloti) (Sinorhizobium meliloti).
